Organism: Bryantella formatexigens DSM 14469
Source: RegPrecise 3
Regulator type: RNA regulatory element
Size: 1 genes in 1 operons
Method: comparative genomics reconstruction; positions are relative to the first gene's start codon

Regulated operons:
Operon ribU
  Element: GAAATCTTCGGGGCA... at -202 (score 114.9)
  ribU (BRYFOR_03730): Substrate-specific component RibU of riboflavin ECF transporter

Regulon: FMN regulon
Biological process: Riboflavin biosynthesis
Effector: Flavin mononucleotide
Regulator family: RF00050
Regulog: FMN - Clostridia-3
